Pathway: glycerol degradation via glycerol kinase pathway
Organism: Halalkalibacterium halodurans (strain ATCC BAA-125 / DSM 18197 / FERM 7344 / JCM 9153 / C-125) (Bacillus halodurans)

Class: Polyol metabolism

Sub-pathway: sn-glycerol 3-phosphate from glycerol
Step 1 of 1: Glycerol kinase, gene glpK (BH1093), UniProt Q9KDW8, EC 2.7.1.30
  glycerol + ATP = sn-glycerol 3-phosphate + ADP + H(+) [RHEA:21644]
  Regulation: Activated by phosphorylation and inhibited by fructose 1,6-bisphosphate (FBP).
  Evidence for the pathway: by sequence model
